Regulon: FruR regulon
Species: Pseudomonas stutzeri A1501
Database: RegPrecise 3
Biological process: Fructose utilization
Effector: Fructose-1-phosphate; Fructose-1,6-diphosphate
Regulator family: LacI
Regulator locus tag: PST_0987
Regulog: FruR - Pseudomonadaceae
Regulator type: Transcription factor
Regulation mode: repressor
Size: 4 genes in 2 operons
Method: comparative genomics reconstruction; positions are relative to the first gene's start codon

Regulated operons:
Operon fruB-fruK-fruA
  Site: GCTGAAACGTTTCAGC at -105 (score 5.5)
  fruB (PST_0988): Fructose-specific phosphocarrier protein HPr (EC 2.7.1.69) / PTS system, fructose-specific IIA component (EC 2.7.1.69)
  fruK (PST_0989): 1-phosphofructokinase (EC 2.7.1.56)
  fruA (PST_0990): PTS system, fructose-specific IIB component (EC 2.7.1.69) / PTS system, fructose-specific IIC component (EC 2.7.1.69)
Operon fruR
  Site: GCTGAAACGTTTCAGC at -89 (score 5.5)
  fruR (PST_0987): Fructose operon transcriptional regulator FruR, LacI family
